OptFlux repository model iAC560: *Glutathione Metabolism
Organism: Leishmania major strain Friedlin
4 reactions and 5 genes.

reaction | equation | compartment | EC | gene rule | PMID
5-Oxoproline amidohydrolase (ATP-hydrolysing) | 5 Oxoproline + ATP + 2 H2O → ADP + L Glutamate + H + Phosphate | cytosol | 3.5.2.9 | LmjF18.1040 | -
glutathione peridoxase | 2 Reduced glutathione + Hydrogen peroxide ⇌ Oxidized glutathione + 2 H2O | cytosol | 1.11.1.9 | LmjF26.0800 or LmjF26.0810 or LmjF26.0820 or LmjF36.3010 | -
glutathione peridoxase | 2 Reduced glutathione + Hydrogen peroxide ⇌ Oxidized glutathione + 2 H2O | mitochondria | 1.11.1.9 | LmjF26.0800 or LmjF26.0810 or LmjF26.0820 or LmjF36.3010 | -
glutathione peridoxase | 2 Reduced glutathione + Hydrogen peroxide ⇌ Oxidized glutathione + 2 H2O | glycosome | 1.11.1.9 | LmjF26.0800 or LmjF26.0810 or LmjF26.0820 or LmjF36.3010 | -